Relations of Homo sapiens C8A in Comparative Toxicogenomics Database, through Pathway Commons
Pathway Commons computed the links between genes from records about chemicals. Many just mean that two genes share a chemical or a treatment in the cited papers.

C8A has its state changed by CA1 [PMID 23720494, 23896426]; EGF [PMID 1502195, 23896426]; HSPA1B [PMID 16513158, 23896426]; IFNA1 [PMID 16005709, 23896426]; IFNA13 [PMID 16005709, 23896426]; IFNG [PMID 19306086, 23896426]; IL1A [PMID 1502195, 9278552, 23896426]; IL1B [PMID 1502195, 23896426]; IL6 [PMID 16513158, 20471814, 21333594, 23896426]; LEP [PMID 10965932, 23896426]; MCOLN1 [PMID 20864526, 23896426]; MIR182 [PMID 22045813, 23896426]; MIR183 [PMID 22045813, 23896426]; MIR96 [PMID 22045813, 23896426]; NBDY [PMID 23720494, 23896426]; NGB [PMID 19154338, 23896426]; PPCDC [PMID 23720494, 23896426]; PSEN1 [PMID 21239495, 23896426]; SLC11A2 [PMID 19306086, 23896426]; SLC30A1 [PMID 18615482, 23896426]; SLC30A2 [PMID 17065149, 17126599, 17349999, 19494234, 19496757, 23896426]; SLC30A3 [PMID 17349999, 23896426]; SLC30A5 [PMID 17234632, 23896426]; SLC30A8 [PMID 16984975, 23896426]; SLC39A1 [PMID 11301334, 12888280, 14525987, 15322118, 17126599, 23896426 and 1 more].
C8A has its state changed by SLC39A4 [PMID 12801924, 14709598, 15322118, 17126599, 17202136, 23896426]; SLC39A6 [PMID 12839489, 17126599, 18272141, 23896426]; SLC39A8 [PMID 18390834, 23896426]; SLC8A1 [PMID 10329968, 23896426]; TNF [PMID 7532385, 16513158, 19306086, 23896426]; TRPM7 [PMID 23896426, 30770447]; TRPV5 [PMID 23896426, 23968883]; TRPV6 [PMID 21146870, 23896426].
C8A is affected by 2,4,6-tribromophenol [PMID 31675489]; 2,4-dibromophenyl 2,4,6-tribromophenyl ether [PMID 31675489]; 3,3',5,5'-tetrabromobisphenol A [PMID 31675489]; N-Nitrosopyrrolidine [PMID 32234424]; O-methyleugenol [PMID 32234424]; Rosiglitazone [PMID 25572481]; Zinc deficiency; aflatoxin B1 [PMID 20106945, 21641981, 22100608, 27153756]; benzo[a]pyrene [PMID 19770486, 21632981, 22316170, 26238291, 27901495, 32234424]; birabresib [PMID 35486664]; bisphenol A [PMID 21786754, 30903817, 31675489]; copper(II) sulfate [PMID 19549813]; cyclosporin A [PMID 19770486, 20106945, 25562108, 27989131]; decabromodiphenyl ether [PMID 31675489]; dicrotophos [PMID 28302478]; disodium selenite [PMID 18175754]; methotrexate [PMID 17400583]; nickel atom; paracetamol [PMID 29067470]; perfluorononanoic acid [PMID 32588087]; quercetin [PMID 21632981]; sodium arsenite [PMID 29301061, 29361514]; tris(2-butoxyethyl) phosphate [PMID 29024780]; troglitazone [PMID 25572481]; urethane [PMID 28818685].
C8A is affected by valproic acid [PMID 29154799].